# RAB37
Organism: Homo sapiens
Identifier: Q96AX2
Protein name: Ras-related protein Rab-37

Regulation collected from pathway and interaction resources:
CREB1 (Cyclic AMP-responsive element-binding protein 1) activates RAB37 [SPIKE; PMID 20864035]
PRKCA (Protein kinase C alpha type) inhibits RAB37 [PhosphoSite, REACH, RLIMS-P, SIGNOR, Sparser; PMID 29312551]
Phosphorylation at Thr172 by PRKCA [PhosphoSite, REACH, RLIMS-P, SIGNOR, Sparser; PMID 29312551]
Binding partners, no direction known: EWSR1 [HPRD, SPIKE; PMID 16189514, 16713569]; RAB5A [HPRD, SPIKE; PMID 10722846, 16189514]

Intercellular roles and location: intracellular